a 1H-pyrrole-2-carbonyl-[RedO prolyl-carrier protein] (cpd48923) in ModelSEED biochemistry

formula C19H29N4O9PR2S, charge 0; SMILES *[NH2+][C@@H](COP(=O)([O-])OCC(C)(C)[C@@H](O)C(=O)NCCC(=O)NCCSC(=O)c1ccc[nH]1)C(*)=O

Synonyms: [RedO prolyl-carrier protein]-pyrrole-2-carboxyl thioester

MetaCyc RedO-pyrrole-2-carboxylate

Formed in:
- 2 ETF-Oxidized + an L-prolyl-[RedO prolyl-carrier protein] <=> H+ + 2 ETF-Reduced + a 1H-pyrrole-2-carbonyl-[RedO prolyl-carrier protein] (rxn59386)
Consumed in:
- L-Cysteine-Desulfurases + a 1H-pyrrole-2-carbonyl-[RedO prolyl-carrier protein] <=> a holo-[RedO prolyl-carrier protein] + a [RedX acyl-carrier protein]-(1H-pyrrole-2-carbonyl)-L-cysteine (rxn58050)